Hydantoin-5-propionate + H2O <=> N-Carbamyl-L-glutamate
KEGG reaction R04875

Equation:
Hydantoin-5-propionate + H2O <=> N-Carbamyl-L-glutamate

Compounds:
H2O (C00001, H2O)
Hydantoin-5-propionate (C05565, C6H8N2O4)
N-Carbamyl-L-glutamate (C05829, C6H10N2O5)

Substrate-product pairs:
Hydantoin-5-propionate / N-Carbamyl-L-glutamate (RC00680)

Pathways:
Histidine metabolism (map00340)
